Pachygyria, microcephaly, developmental delay, and dysmorphic facies, with or without seizures
KEGG disease H02606
Category: Congenital malformation

Pachygyria, microcephaly, developmental delay, and dysmorphic facies, with or without seizures (PAMDDFS) is an autosomal recessive neuronal migration disorder. It has been reported that PAMDDFS is caused by mutations in TUBGCP2, encoding gamma-tubulin complex protein 2 (GCP2). GCP2 is a core component of gamma-tubulin ring complex that regulate the assembly of microtubules.

Genes:
TUBGCP2 (tubulin gamma complex component 2)

Networks:
Regulation of kinetochore-microtubule interactions (nt06515)

Classification:
Human diseases in ICD-11 classification > 20 Developmental anomalies > Multiple developmental anomalies or syndromes > LD20  Syndromes with central nervous system anomalies as a major feature
Pathway-based classification of diseases > Cellular process > nt06515  Regulation of kinetochore-microtubule interactions

Cross-references:
ICD-11: LD20.Y
OMIM: 618737

References:
Mitani T et al. Bi-allelic Pathogenic Variants in TUBGCP2 Cause Microcephaly and Lissencephaly Spectrum Disorders. Am J Hum Genet 105:1005-1015 (2019) doi:10.1016/j.ajhg.2019.09.017
